Organism: Schizophyllum commune (Split gill fungus)

Sub-pathway: UMP from orotate
Step 2 of 2: Orotidine 5'-phosphate decarboxylase, gene URA1, UniProt P14964, EC 4.1.1.23
  orotidine 5'-phosphate + H(+) = UMP + CO2 [RHEA:11596]

Pathway: UMP biosynthesis via de novo pathway (pyrimidine metabolism) in Schizophyllum commune (Split gill fungus).
